all-trans-retinol dehydrogenase (NAD(+))
Rhea reaction RHEA:21284

Enzyme classification: EC 1.1.1.105, all-trans-retinol dehydrogenase (NAD(+))
Equation: all-trans-retinol + NAD(+) = all-trans-retinal + NADH + H(+)
Left side:
- all-trans-retinol: CHEBI:17336; formula C20H30O, charge 0; SMILES CC1=C(/C=C/C(C)=C/C=C/C(C)=C/CO)C(C)(C)CCC1
- NAD(+) [NAD(1−)]: CHEBI:57540; formula C21H26N7O14P2, charge -1; SMILES NC(=O)c1ccc[n+]([C@@H]2O[C@H](COP(=O)([O-])OP(=O)([O-])OC[C@H]3O[C@@H](n4cnc5c(N)ncnc54)[C@H](O)[C@@H]3O)[C@@H](O)[C@H]2O)c1
Right side:
- all-trans-retinal: CHEBI:17898; formula C20H28O, charge 0; SMILES CC1=C(/C=C/C(C)=C/C=C/C(C)=C/C=O)C(C)(C)CCC1
- NADH [NADH(2−)]: CHEBI:57945; formula C21H27N7O14P2, charge -2; SMILES NC(=O)C1=CN([C@@H]2O[C@H](COP(=O)([O-])OP(=O)([O-])OC[C@H]3O[C@@H](n4cnc5c(N)ncnc54)[C@H](O)[C@@H]3O)[C@@H](O)[C@H]2O)C=CC1
- H(+) [hydron]: CHEBI:15378; formula H, charge 1; SMILES [H+]
Reaction SMILES (left to right): CC1=C(/C=C/C(C)=C/C=C/C(C)=C/CO)C(C)(C)CCC1.NC(=O)C1=CC=C[N+]([C@@H]2O[C@H](COP(=O)([O-])OP(=O)([O-])OC[C@H]3O[C@@H](N4C=NC5=C4N=CN=C5N)[C@H](O)[C@@H]3O)[C@@H](O)[C@H]2O)=C1>>[H]C(=O)/C=C(C)/C=C/C=C(C)/C=C/C1=C(C)CCCC1(C)C.NC(=O)C1=CN([C@@H]2O[C@H](COP(=O)([O-])OP(=O)([O-])OC[C@H]3O[C@@H](N4C=NC5=C4N=CN=C5N)[C@H](O)[C@@H]3O)[C@@H](O)[C@H]2O)C=CC1.[H+]
Status: approved, chemically balanced.
Gene Ontology function: GO:0004745 all-trans-retinol dehydrogenase (NAD+) activity
Cross-references: Reactome R-HSA-5362518.2; Reactome R-HSA-5362564.2; KEGG R02124; MetaCyc RETINOL-DEHYDROGENASE-RXN
Specific form of: a primary alcohol + NAD(+) = an aldehyde + NADH + H(+) (RHEA:10736)

Enzymes curated in Swiss-Prot (27 proteins, 7 organisms):
- Homo sapiens (Human): DHRS7C, Dehydrogenase/reductase SDR family member 7C (A6NNS2; physiological direction left-to-right; by similarity); HSD17B6, 17-beta-hydroxysteroid dehydrogenase type 6 (O14756; physiological direction left-to-right; experimental; PMID:10896656, PMID:11360992); RDH16, Retinol dehydrogenase 16 (O75452; experimental; PMID:10329026, PMID:9677409); ADH1B, Alcohol dehydrogenase 1B (P00325; physiological direction left-to-right; experimental; PMID:16787387); ADH4, All-trans-retinol dehydrogenase [NAD(+)] ADH4 (P08319; physiological direction left-to-right; experimental; PMID:17279314); ADH7, All-trans-retinol dehydrogenase [NAD(+)] ADH7 (P40394; physiological direction left-to-right; experimental; PMID:15369820, PMID:16787387, PMID:9600267); HSD17B13, 17-beta-hydroxysteroid dehydrogenase 13 (Q7Z5P4; experimental; PMID:30415504, PMID:32973038); DHRS9, Dehydrogenase/reductase SDR family member 9 (Q9BPW9; experimental; PMID:11304534)
- Mus musculus (Mouse): Dhrs9, Dehydrogenase/reductase SDR family member 9 (Q58NB6; by similarity); Adh7, All-trans-retinol dehydrogenase [NAD(+)] ADH7 (Q64437; physiological direction left-to-right; by similarity); Dhrs7c, Dehydrogenase/reductase SDR family member 7C (Q8CHS7; physiological direction left-to-right; experimental; PMID:21995425); Hsd17b13, 17-beta-hydroxysteroid dehydrogenase 13 (Q8VCR2; by similarity); Adh4, All-trans-retinol dehydrogenase [NAD(+)] ADH4 (Q9QYY9; physiological direction left-to-right; experimental; PMID:17279314); Hsd17b6, 17-beta-hydroxysteroid dehydrogenase type 6 (Q9R092; physiological direction left-to-right; experimental; PMID:10537158)
- Rattus norvegicus (Rat): Dhrs7c, Dehydrogenase/reductase SDR family member 7C (D3ZGP9; physiological direction left-to-right; by similarity); Hsd17b6, 17-beta-hydroxysteroid dehydrogenase type 6 (O54753; physiological direction left-to-right; by similarity); Adh7, All-trans-retinol dehydrogenase [NAD(+)] ADH7 (P41682; physiological direction left-to-right; by similarity); Rdh16, Retinol dehydrogenase 16 (P50170; by similarity); Hsd17b13, 17-beta-hydroxysteroid dehydrogenase 13 (Q5M875; by similarity); Adh4, All-trans-retinol dehydrogenase [NAD(+)] ADH4 (Q64563; physiological direction left-to-right; experimental; PMID:17279314); Dhrs9, Dehydrogenase/reductase SDR family member 9 (Q8VD48; experimental; PMID:12390888)
- Bos taurus (Bovine): DHRS7C, Dehydrogenase/reductase SDR family member 7C (Q1RMJ5; physiological direction left-to-right; by similarity); HSD17B6, 17-beta-hydroxysteroid dehydrogenase type 6 (Q3T001; physiological direction left-to-right; by similarity); DHRS9, Dehydrogenase/reductase SDR family member 9 (Q8HYR6; by similarity)
- Pan troglodytes (Chimpanzee): ADH1B, Alcohol dehydrogenase 1B (Q5R1W2; physiological direction left-to-right; by similarity)
- Papio hamadryas (Hamadryas baboon): ADH1B, Alcohol dehydrogenase 1B (P14139; physiological direction left-to-right; by similarity)
- Struthio camelus (Common ostrich): ADH4, All-trans-retinol dehydrogenase [NAD(+)] ADH4 (P80468; physiological direction left-to-right; by similarity)

Literature: PMID:16787387, PMID:11360992, PMID:9600267, PMID:9677409, PMID:15369820, PMID:17279314
